Organism: Homo sapiens

Regulation collected from pathway and interaction resources:
1. MYC (Myc proto-oncogene protein) activates [this gene product] [SPIKE; PMID 17093053]
2. Binding partners, no direction known: PHKB [HPRD, SPIKE; PMID 16189514]

Intercellular roles and location: ecm, intracellular, secreted

Target: ADISSP
Identifier: Q9GZN8
Protein name: Adipose-secreted signaling protein